Organism: Homo sapiens
Source: miRTarBase
Content: experimentally tested microRNA to target interactions; genes are those of the organism named

Repressed targets with strong evidence (2):
- CDKN1A (cyclin dependent kinase inhibitor 1A): qRT-PCR, Luciferase reporter assay, Western blot; PMID 20190813
- ELAVL1 (ELAV like RNA binding protein 1): qRT-PCR, Western blot (site CCTCCTCCGGCTGGTGCATTTT, TTAACCTCTGAGAGTCTGCGCT); PMID 19088191

Weak evidence from HITS-CLIP, PMID 19536157 (14):
C3orf18, CDCA4, CHERP, FAM114A1, FKTN, IFNLR1, IFT54, IGF2R, KBTBD6, KLRD1, MED8, MOCS2, RFXAP, TMTC1

Weak evidence from HITS-CLIP, PMID 21572407 (1):
ARHGAP42

Weak evidence from HITS-CLIP, PMID 23313552 (4):
CEMIP2, KLF10, PRPF4, PURB

Weak evidence from HITS-CLIP, PMID 23824327 (9):
- ATAT1 (alpha tubulin acetyltransferase 1)
- CBX8 (chromobox 8)
- DICER1 (dicer 1, ribonuclease III)
- ESR1 (estrogen receptor 1)
- GRK3 (G protein-coupled receptor kinase 3)
- PTPN9 (protein tyrosine phosphatase non-receptor type 9)
- SEC23B (SEC23 homolog B, COPII component)
- SLC35H1 (solute carrier family 35 member H1)
- USP32 (ubiquitin specific peptidase 32)

Weak evidence from PAR-CLIP, HITS-CLIP, PMID 21572407 (2):
ACSL4, KLHL21

Weak evidence from PAR-CLIP, PMID 20371350 (25):
- ASB6 (ankyrin repeat and SOCS box containing 6)
- BICD2 (BICD cargo adaptor 2)
- CCDC137 (coiled-coil domain containing 137)
- CCDC71L (coiled-coil domain containing 71 like)
- CEP43 (centrosomal protein 43)
- CLIP4 (CAP-Gly domain containing linker protein family member 4)
- KBTBD2 (kelch repeat and BTB domain containing 2)
- KCNB1 (potassium voltage-gated channel subfamily B member 1)
- LIMA1 (LIM domain and actin binding 1)
- LRPAP1 (LDL receptor related protein associated protein 1)
- MIMS1 (mitochondrial inner membrane structural 1)
- NKIRAS1 (NFKB inhibitor interacting Ras like 1)
- NR2F2 (nuclear receptor subfamily 2 group F member 2)
- POU2F1 (POU class 2 homeobox 1)
- PRRG4 (proline rich and Gla domain 4)
- PSD3 (pleckstrin and Sec7 domain containing 3)
- RACGAP1 (Rac GTPase activating protein 1)
- RUNX3 (RUNX family transcription factor 3)
- SCAMP2 (secretory carrier membrane protein 2)
- SESN3 (sestrin 3)
- TMEM109 (transmembrane protein 109)
- TSKU (tsukushi, small leucine rich proteoglycan)
- ZBTB37 (zinc finger and BTB domain containing 37)
- ZNF35 (zinc finger protein 35)
- ZNF70 (zinc finger protein 70)

Weak evidence from PAR-CLIP, PMID 21572407 (73):
- TGFBR2 (transforming growth factor beta receptor 2)
- TCF7L2 (transcription factor 7 like 2)
- RDH11 (retinol dehydrogenase 11)
- MOSMO (modulator of smoothened)
- SAMD8 (sterile alpha motif domain containing 8)
- KATNAL1 (katanin catalytic subunit A1 like 1)
- WIPF2 (WAS/WASL interacting protein family member 2)
- GLCE (glucuronic acid epimerase)
- CHEK2 (checkpoint kinase 2)
- FICD (FIC domain protein adenylyltransferase)
- ZNF107 (zinc finger protein 107)
- LCLAT1 (lysocardiolipin acyltransferase 1)
- SATB2 (SATB homeobox 2)
- GATA6 (GATA binding protein 6)
- ZBTB18 (zinc finger and BTB domain containing 18)
- FANCM (FA complementation group M)
- TMEM200C (transmembrane protein 200C)
- WASL (WASP like actin nucleation promoting factor)
- CFL2 (cofilin 2)
- EPHA4 (EPH receptor A4)
- REEP3 (receptor accessory protein 3)
- ZNF681 (zinc finger protein 681)
- FJX1 (four-jointed box kinase 1)
- FEM1B (fem-1 homolog B)
- GDF11 (growth differentiation factor 11)
- FCHO2 (FCH and mu domain containing endocytic adaptor 2)
- SKA2 (spindle and kinetochore associated complex subunit 2)
- DYNC1LI2 (dynein cytoplasmic 1 light intermediate chain 2)
- CDC50A (cell division cycle 50 P4-ATPase accessory subunit A)
- MBNL3 (muscleblind like splicing regulator 3)
- CERCAM (cerebral endothelial cell adhesion molecule)
- SOCS7 (suppressor of cytokine signaling 7)
- TPRG1L (tumor protein p63 regulated 1 like)
- RLIM (ring finger protein, LIM domain interacting)
- UBXN2A (UBX domain protein 2A)
- PPP6R3 (protein phosphatase 6 regulatory subunit 3)
- DNAJB14 (DnaJ heat shock protein family (Hsp40) member B14)
- ARHGAP12 (Rho GTPase activating protein 12)
- DAD1 (defender against cell death 1)
- LIN52 (lin-52 DREAM MuvB core complex component)
- EGLN3 (egl-9 family hypoxia inducible factor 3)
- GNPTAB (N-acetylglucosamine-1-phosphate transferase subunits alpha and beta)
- MCC (MCC regulator of Wnt signaling pathway)
- ENPP4 (ectonucleotide pyrophosphatase/phosphodiesterase 4)
- SLC25A44 (solute carrier family 25 member 44)
- UEVLD (UEV and lactate/malate dehyrogenase domains)
- EFCAB14 (EF-hand calcium binding domain 14)
- RPS6KA5 (ribosomal protein S6 kinase A5)
- STK11IP (serine/threonine kinase 11 interacting protein)
- HABP4 (hyaluronan binding protein 4)
- HOXB3 (homeobox B3)
- TFAP4 (transcription factor AP-4)
- CSDE1 (cold shock domain containing E1)
- ENPP5 (ectonucleotide pyrophosphatase/phosphodiesterase family member 5)
- SLC5A3 (solute carrier family 5 member 3)
- FRS2 (fibroblast growth factor receptor substrate 2)
- MAVS (mitochondrial antiviral signaling protein)
- RAB10 (RAB10, member RAS oncogene family)
- HSPA13 (heat shock protein family A (Hsp70) member 13)
- ZNF224 (zinc finger protein 224)
- RAP2C (RAP2C, member of RAS oncogene family)
- POGZ (pogo transposable element derived with ZNF domain)
- RPF2 (ribosome production factor 2 homolog)
- DCTPP1 (dCTP pyrophosphatase 1)
- RB1 (RB transcriptional corepressor 1)
- MFF (mitochondrial fission factor)
- DNAJC28 (DnaJ heat shock protein family (Hsp40) member C28)
- TNFRSF21 (TNF receptor superfamily member 21)
- MSMO1 (methylsterol monooxygenase 1)
- IPMK (inositol polyphosphate multikinase)
- SMOC1 (SPARC related modular calcium binding 1)
- MECP2 (methyl-CpG binding protein 2)
- PVR (PVR cell adhesion molecule)

Weak evidence from PAR-CLIP, PMID 22012620 (47):
ARL10, DPP8, RASGEF1A, CCND2, KMT2B, ELAVL2, PAK2, GALNT3, PIGA, RAG1, CLEC12B, RPRD2, ATP6V1C1, LEFTY1, MBNL1, MAP1B, NHSL2, HAS3, ADARB2, BTG1, KREMEN1, HADHB, PEX13, BRI3BP, ICMT,
CCSAP, PALS1, MCUR1, SLC12A7, SAMTOR, DNAJB6, IRF2, U2SURP, PER1, PLEKHB2, RABGAP1, CLCN3, CUL3, ATMIN, ETNK1, SLAIN2, DPYSL2, EEIG2, HIVEP2, SALL3, TMEM196, INO80D

Weak evidence from PAR-CLIP, PMID 22100165 (5):
MACIR, CDADC1, WNK3, PRNP, FAM9C

Weak evidence from PAR-CLIP, PMID 22291592 (2):
DDR2, SNX5

Weak evidence from PAR-CLIP, PMID 23446348 (43):
BNIP2, BTG3, CENPQ, CEP97, CLIC4, CMPK1, CREBRF, EPS15L1, FNBP1L, IFNAR2, KIF23, KLHL36, LZIC, MCM7, MFAP2, NABP1, NACC2, NAGK, NIBAN1, NIPA1, NR2C2, NUFIP2, PARP1, PCLAF, PHTF2,
PKNOX1, POLR1B, PPIG, PRKAA1, QKI, RAN, RBM20, RPP14, RRAGD, SEPTIN2, SMAD4, SRSF2, TMEM242, UBN2, ZNF202, ZNF317, ZNF417, ZNFX1

Weak evidence from PAR-CLIP, PMID 23592263 (75):
ADAR ANKH ANKRD33B ANKRD50 APH1A ARHGAP1 ARID4B ATL3 BBX BLCAP BTF3L4 CAPRIN2 CASP2 CNOT4 CNOT6L COX10 CSNK1A1 DAZAP2 DLG5 EMSY F3 FBXL5 FOXQ1 FZD6 GNS
GPR157 HBP1 HMGB3 HSPA8 KCTD10 KIF13A KLHL28 LAPTM4A LASP1 LDLR MAP3K2 MAPKBP1 MARK2 MIDN MIGA2 MLLT1 MPDU1 MPLKIP NETO2 NFAT5 NFIB NIN NR1D2 NRBP1 NTN1
PAQR5 PDGFB PDRG1 PITPNA PXK RAB5B RPS27A SEMA7A SGMS1 SHOC2 SLC30A1 SOX4 SPTY2D1 STX6 TAOK1 TAX1BP1 TFAM TRIP10 TSG101 UBTF ZBTB34 ZBTB5 ZDHHC20 ZFYVE9 ZNF652

Weak evidence from PAR-CLIP, PMID 24398324 (17):
LAMTOR1, GALNT4, CAMSAP2, ZBTB4, PPP1R15B, C3orf38, MAP7, DNAJB9, MAPRE3, POC1B-GALNT4, TRIM37, PTPN4, KIAA1191, SKIL, MAPK1, TMEM127, RBBP6

Weak evidence from PAR-CLIP, PMID 26701625 (14):
CELF1, COX6C, DCBLD2, EREG, KDM6B, KLHDC10, KLHL8, MICOS10-NBL1, NBL1, PKMYT1, SEC16A, SLCO5A1, TNFRSF10B, UBC

Weak evidence from PAR-CLIP, PMID 27292025 (11):
- ABHD12 (abhydrolase domain containing 12, lysophospholipase)
- VAMP3 (vesicle associated membrane protein 3)
- HNRNPUL1 (heterogeneous nuclear ribonucleoprotein U like 1)
- SACK1F (scaffolding CK1 anchoring protein F)
- ATP6V0E1 (ATPase H+ transporting V0 subunit e1)
- LRCH3 (leucine rich repeats and calponin homology domain containing 3)
- NDUFAF3 (NADH:ubiquinone oxidoreductase complex assembly factor 3)
- PRR5-ARHGAP8 (PRR5-ARHGAP8 readthrough)
- LIMK1 (LIM domain kinase 1)
- GRB10 (growth factor receptor bound protein 10)
- STX3 (syntaxin 3)

microRNA: hsa-miR-519b-3p
